quercetin triglucoside biosynthesis

Source: MetaCyc pathway diagram

Processes:
1. quercetin + UDP-α-D-glucose => UDP + quercetin-3-glucoside + H+
   catalysed by: flavonol 3-O-glucosyltransferase; quercetin-O-glucosyltransferase; quercetin-3-O-glucosyltransferase; flavonoid 3-O-glucosyltransferase; hydroxybenzoate UDP-glucosyltransferase / quercetin UDP-glucosyltransferase; flavonol 3-O-glucosyltransferase (inhibited by UDP); flavonol 3-O-glucosyltransferase (inhibited by 2,4-dinitrobenzenesulfonyl chloride, Cu2+, tetranitromethane, diacetyl, UDP, diethylpyrocarbonate, Zn2+, N-bromosuccinimide, Fe2+, 5,5'-dithio-bis-2-nitrobenzoate, 1-fluoro-2,4-dinitrobenzene); AT4g01070
2. UDP-α-D-glucose + quercetin-3-glucoside => quercetin 3-O-sophoroside + UDP
   catalysed by: flavonol 3-O-glucoside glucosyltransferase (inhibited by UDP)
3. quercetin 3-O-sophoroside + UDP-α-D-glucose => quercetin 3-O-β-D-glucosyl-(1->2)-glucosyl-(1->2)-β-D-glucoside + UDP + H+
   catalysed by: flavonol 3-O-diglucoside glucosyltransferase (inhibited by UDP)

Identifier: PWY-7173
